Phosphorylation of the APC/C

Organism: Homo sapiens
Source: Reactome R-HSA-176412; GO: regulation of mitotic cell cycle phase transition (GO:1901990)

Phosphorylation of APC subunits is required for Cdc20 mediated activation by of the APC/C at the metaphase anaphase transition (Kramer et al., 2000). While the kinases responsible for phosphorylation in vivo have not been determined with certainty, both Plk1 and Cyclin B:Cdc2 have been implicated in this process.
PMID: 10793135

Parent pathway: Activation of APC/C and APC/C:Cdc20 mediated degradation of mitotic proteins

Steps (the source gives no order):

(1) Free APC/C phosphorylated by Plk1
anaphase promoting complex (APC/C) -> phosphorylated anaphase promoting complex (APC/C)
Compartment: nucleoplasm
Enzyme or catalyst: p-T210-PLK1, protein serine/threonine kinase activity (EC 2.7.11.-)
Phosphorylation of the APC/C is believed to be required for its activation. While the identity of the essential phosphorylation sites and the kinase(s) responsible are not known with certainty, in vitro studies have shown that the Apc1 and the tetratricopeptide repeat (TPR) subunits Cdc27, Cdc16, Cdc23 and Apc7 are phosphorylated and that the Cdk1 and Plk1 kinases may play a role.
Where:
  anaphase promoting complex (APC/C) = complex of UBE2D1, UBE2E1, CDC27, ANAPC7, UBE2S, ANAPC2, ANAPC11, ANAPC15, ANAPC5, CDC23, ANAPC10, ANAPC16, CDC16, Cdc26, ANAPC4, UBE2C, ANAPC1
  phosphorylated anaphase promoting complex (APC/C) = complex of UBE2D1, UBE2E1, CDC27, ANAPC7, UBE2S, ANAPC2, ANAPC11, ANAPC15, ANAPC5, CDC23, ANAPC10, ANAPC16, CDC16, Cdc26, ANAPC4, UBE2C, ANAPC1
  p-T210-PLK1: with O-phospho-L-threonine at 210
PMID: 11859075, 14657031

(2) Free APC/C phosphorylated by Cyclin B:Cdc2
anaphase promoting complex (APC/C) -> phosphorylated anaphase promoting complex (APC/C)
Compartment: nucleoplasm
Enzyme or catalyst: CCNB1:p-T161-CDK1, cyclin-dependent protein serine/threonine kinase activity (EC 2.7.11.22)
Phosphorylation of the APC/C is believed to be required for its activation. While the identity of the essential phosphorylation sites and the kinase(s) responsible are not known with certainty, in vitro studies have shown that the Apc1 and the tetratricopeptide repeat (TPR) subunits Cdc27, Cdc16, Cdc23 and Apc7 are phosphorylated and that the Cdk1 and Plk1 kinases may play a role.
Where:
  CCNB1:p-T161-CDK1 = complex of CCNB1, p-T161-CDK1
  p-T161-CDK1: with O-phospho-L-threonine at 161
PMID: 11859075, 14657031
Follows, from another pathway: Dephosphorylation of nuclear Cyclin B1:phospho-Cdc2 (Thr 14, Tyr15) complexes by Cdc25 phosphatases (in Cyclin A/B1/B2 associated events during G2/M transition)

Genes (20): ANAPC1, ANAPC10, ANAPC11, ANAPC15, ANAPC16, ANAPC2, ANAPC4, ANAPC5, ANAPC7, CCNB1, CDC16, CDC23, CDC26, CDC27, CDK1, PLK1, UBE2C, UBE2D1, UBE2E1, UBE2S